Pathway figure: Pre-treatment expression of TLR, RIG-I and IFN-beta pathway genes compared between the two patient groups
Paper: Elevated type I interferon-like activity in a subset of multiple sclerosis patients: molecular basis and clinical relevance. Alexander Hundeshagen, et al. J Neuroinflammation. 2012;9:140-140. PMC3464734, F2
Candidate Homo sapiens genes, from OCR of the figure and alias matching: IFNB1, TLR4, TLR7, TLR9, IFIH1, TK2, TIRAP, MYD88, ZBP1, MAVS, IRAK4, SOCS3, TRAF3, PIK3R1, TRAF6, IRAK1, IK, IKBKE, STAT2, MAPK14, MAPK8, NFKBIA, IRF9, IRF3, IRF7, JUN, ATF2, OAS1, ISG20, RSAD2, ISG15, TNFSF10, EIF2AK2, CXCL10

Caption: Pre-treatment expression of TLR, RIG-I and IFN-beta pathway genes compared between the two patient groups. The pathways that induce type I IFN expression via TRAF3 and MyD88 are shown on the left and the pathway that is triggered by IFN-beta (JAK/STAT pathway) is shown on the right. Each gene is colored by the magnitude of mean expression difference between the MX1high group (n = 7) and the MX1low group (n = 30). Black node labels indicate significant differences (P-value < 0.01). Aside from MX1 as an established biomarker of IFN activity, other ISGs also showed higher levels of expression in the MX1high patient cohort before initiation of subcutaneous IFN-beta therapy. The elevated endogenous IFN-like activity of these patients is likely the result of elevated amounts of the transcription factors STAT1, STAT2 and IRF9, which form the ISGF3 complex. DNA-binding sites for this complex can be found in the promoters of RIG-I-like helicases (IFIH1, DDX58), suppressor of cytokine signaling (SOCS) genes and the transcription factor IRF7, which were also expressed at higher levels in MX1high patients (see Additional file ). Other genes such as IRF3, the NFkappaB members, IFNB1 and the IFN-alpha/beta receptors were not differentially expressed.
